Mechanism diagram
Neutrophil methylmalonic acid promotes microthrombus formation and adverse cardiac remodeling post-myocardial infarction through activating IL-6 signaling pathway-mediated NETosis. Yige Liu, et al. BMC Med. 2026;24(NA). PMC12924404, F8

Mechanism diagram. Methylmalonic acid promotes the release of NETs via the IL-6 signaling pathway, resulting in microthrombosis formation and exacerbating adverse cardiac remodeling following MI
